Organism: Bos taurus
Type: enzyme
EC: 3.4.17.-
General function: Amino acid transport and metabolism
Specific function: Carboxypeptidase which preferentially cleaves C-terminal acidic residues from peptides and proteins. Can also cleave C-terminal hydrophobic amino acids, with a preference for small residues over large residues.

Associated metabolites:
Zinc

Protein: Carboxypeptidase O (gene CPO, UniProt Q0II73, BMDBP01070)